Curated chemical-gene interactions, Comparative Toxicogenomics Database
Organism: Salmo salar

Effects on cell and tissue processes:
- [deoxynivalenol results in decreased cholesterol homeostasis] which results in decreased abundance of the compound, in Blood (PMID 30179646)
- [Glyphosate results in decreased cholesterol homeostasis] which results in increased abundance of the compound, in Kidney, Epithelial Cells (PMID 35429611)
- [Glyphosate results in decreased regulation of cellular metabolic process] which results in increased abundance of the compound, in Kidney, Epithelial Cells (PMID 35429611)

Compound: Cholesterol (MeSH D002784)
